L-threonine degradation via oxydo-reductase pathway in Klebsiella pneumoniae subsp. pneumoniae (strain ATCC 700721 / MGH 78578)

Class: Amino-acid degradation

Sub-pathway: glycine from L-threonine
Step 1 of 2: L-threonine 3-dehydrogenase, gene tdh (KPN78578_39220), UniProt A6TFL2, EC 1.1.1.103
  L-threonine + NAD(+) = (2S)-2-amino-3-oxobutanoate + NADH + H(+) [RHEA:13161]
  Cofactors: Zn(2+)
  Location: Cytoplasm
  Evidence for the pathway: by sequence model
